One subsystem of iRC1080, a genome-scale metabolic model of Chlamydomonas reinhardtii: 51 reactions and 31 genes.

1. 1-deoxy-D-xylulose-5-phosphate synthase, EC 2.2.1.7
   Glyceraldehyde 3-phosphate + H+ + Pyruvate → CO2 + 1-deoxy-D-xylulose 5-phosphate  (chloroplast)
   Genes: CRv4_Au5_s7_g14558_t1
   Rhea 12605, 12607; KEGG R05636; MetaNetX MNXR97831

2. 1-deoxy-D-xylulose-5-phosphate reductoisomerase, EC 1.1.1.267
   1-deoxy-D-xylulose 5-phosphate + H+ + Nicotinamide adenine dinucleotide phosphate - reduced ⇌ 2-C-methyl-D-erythritol 4-phosphate + Nicotinamide adenine dinucleotide phosphate  (chloroplast)
   Genes: CRv4_Au5_s12_g3984_t1
   Rhea 13720, 13717; KEGG R05688; MetaNetX MNXR97830

3. 2-C-methyl-D-erythritol 4-phosphate cytidylyltransferase, EC 2.7.7.60
   2-C-methyl-D-erythritol 4-phosphate + CTP ⇌ 4-(cytidine 5'-diphospho)-2-C-methyl-D-erythritol + Diphosphate  (chloroplast)
   Genes: CRv4_Au5_s1_g2318_t1
   Rhea 13430, 13429; KEGG R05633; MetaNetX MNXR96807

4. 4-(cytidine 5'-diphospho)-2-C-methyl-D-erythritol kinase, EC 2.7.1.148
   4-(cytidine 5'-diphospho)-2-C-methyl-D-erythritol + ATP → 2-phospho-4-(cytidine 5'-diphospho)-2-C-methyl-D-erythritol + ADP + H+  (chloroplast)
   Genes: CRv4_Au5_s2_g9701_t1
   Rhea 18437, 18440; KEGG R05634; MetaNetX MNXR96558

5. 2-C-methyl-D-erythritol 2,4-cyclodiphosphate synthase, EC 4.6.1.12
   2-phospho-4-(cytidine 5'-diphospho)-2-C-methyl-D-erythritol ⇌ 2-C-methyl-D-erythritol 2,4-cyclodiphosphate + CMP  (chloroplast)
   Genes: CRv4_Au5_s12_g3144_t1
   Rhea 23864, 23867; KEGG R05637; MetaNetX MNXR101424

6. 4-hydroxy-3-methylbut-2-en-1-yl diphosphate synthase, EC 1.17.4.3
   2-C-methyl-D-erythritol 2,4-cyclodiphosphate + Protein dithiol ⇌ 1-hydroxy-2-methyl-2-(E)-butenyl 4-diphosphate + H2O + H+ + Protein disulfide  (chloroplast)
   Genes: CRv4_Au5_s12_g2885_t1
   MetaNetX MNXR100590

7. Isopentenyl-diphosphate synthase, EC 1.17.1.2
   1-hydroxy-2-methyl-2-(E)-butenyl 4-diphosphate + H+ + Nicotinamide adenine dinucleotide phosphate - reduced → H2O + Isopentenyl diphosphate + Nicotinamide adenine dinucleotide phosphate  (chloroplast)
   Genes: CRv4_Au5_s8_g14922_t1
   MetaNetX MNXR100810

8. Farnesyl pyrophosphate synthase, chloroplast, EC 2.5.1.10
   Geranyl diphosphate + Isopentenyl diphosphate → Farnesyl diphosphate + H+ + Diphosphate  (chloroplast)
   Genes: CRv4_Au5_s3_g11293_t1
   Rhea 19361, 19364; KEGG R02003; MetaNetX MNXR99634

9. Geranylgeranyl diphosphate synthase, EC 2.5.1.29
   Farnesyl diphosphate + Isopentenyl diphosphate → Geranylgeranyl diphosphate C20H33O7P2 + H+ + Diphosphate  (chloroplast)
   Genes: CRv4_Au5_s12_g2763_t1
   Rhea 17656, 17653; KEGG R02061; MetaNetX MNXR99650

10. Geranylgeranyl diphosphate reductase, EC 1.3.1.83
   Geranylgeranyl diphosphate C20H33O7P2 + 3 H+ + 3 Nicotinamide adenine dinucleotide phosphate - reduced ⇌ 3 Nicotinamide adenine dinucleotide phosphate + Phytyl diphosphate  (chloroplast)
   Genes: CRv4_Au5_s1_g1986_t1
   Rhea 26231, 26232; KEGG R02063; MetaNetX MNXR100111

11. Homogentisate phytyltransferase, EC 2.5.1.115
   Homogentisate + Phytyl diphosphate → 2-Methyl-6-phytylquinol + CO2 + Diphosphate  (chloroplast)
   Rhea 37975, 37978; KEGG R07500; MetaNetX MNXR100629

12. 2-methyl-6-phytylquinol methyltransferase, EC 2.1.1.295
   2-Methyl-6-phytylquinol + S-Adenosyl-L-methionine ⇌ 2,3-Dimethyl-5-phytylquinol + S-Adenosyl-L-homocysteine + H+  (chloroplast)
   Genes: CRv4_Au5_s14_g5567_t1
   Rhea 37981, 37982; KEGG R07501; MetaNetX MNXR101716

13. Tocopherol cyclase (gamma), EC 5.5.1.24
   2,3-Dimethyl-5-phytylquinol → Gamma-Tocopherol  (chloroplast)
   Genes: CRv4_Au5_s1_g1248_t1
   Rhea 37985, 37984; KEGG R07502; MetaNetX MNXR104748

14. Gamma-tocopherol methyltransferase, EC 2.1.1.95
   S-Adenosyl-L-methionine + Gamma-Tocopherol → S-Adenosyl-L-homocysteine + Alpha-Tocopherol + H+  (chloroplast)
   Genes: CRv4_Au5_s9_g15342_t1
   Rhea 24014, 24013; KEGG R07236; MetaNetX MNXR104912

15. Tocopherol cyclase (delta), EC 5.5.1.24
   2-Methyl-6-phytylquinol → Delta-Tocopherol  (chloroplast)
   Genes: CRv4_Au5_s1_g1248_t1
   Rhea 37987, 37988; KEGG R07503; MetaNetX MNXR104747

16. Delta-tocopherol methyltransferase, EC 2.1.1.95
   S-Adenosyl-L-methionine + Delta-Tocopherol → S-Adenosyl-L-homocysteine + Beta-Tocopherol + H+  (chloroplast)
   Genes: CRv4_Au5_s9_g15342_t1
   Rhea 37991, 37993; KEGG R07504; MetaNetX MNXR104911

17. Beta-tocopherol methyltransferase
   S-Adenosyl-L-methionine + Beta-Tocopherol → S-Adenosyl-L-homocysteine + Alpha-Tocopherol + H+  (chloroplast)
   MetaNetX MNXR104910

18. Geranyl pyrophosphate synthase, chloroplast, EC 2.5.1.1
   Dimethylallyl diphosphate + Isopentenyl diphosphate → Geranyl diphosphate + H+ + Diphosphate  (chloroplast)
   Genes: CRv4_Au5_s12_g2763_t1
   Rhea 22410, 22409; KEGG R01658; MetaNetX MNXR97512

19. Isopentenyl-diphosphate Delta-isomerase, chloroplast, EC 5.3.3.2
   Isopentenyl diphosphate → Dimethylallyl diphosphate  (chloroplast)
   Genes: CRv4_Au5_s44_g11901_t1
   Rhea 23286, 23287; KEGG R01123; MetaNetX MNXR100796

20. Dimethylallyl-diphosphate synthase, EC 1.17.1.2
   1-hydroxy-2-methyl-2-(E)-butenyl 4-diphosphate + H+ + Nicotinamide adenine dinucleotide phosphate - reduced → Dimethylallyl diphosphate + H2O + Nicotinamide adenine dinucleotide phosphate  (chloroplast)
   Genes: CRv4_Au5_s8_g14922_t1
   MetaNetX MNXR97525

21. Isopentenyl-diphosphate D-isomerase, EC 5.3.3.2
   Isopentenyl diphosphate → Dimethylallyl diphosphate  (cytosol)
   Genes: CRv4_Au5_s8_g15097_t1 or CRv4_Au5_s44_g11901_t1
   Rhea 23286, 23287; KEGG R01123; MetaNetX MNXR100796

22. Dimethylallyltranstransferase, EC 2.5.1.1
   Dimethylallyl diphosphate + Isopentenyl diphosphate → Geranyl diphosphate + Diphosphate  (cytosol)
   Genes: CRv4_Au5_s12_g2763_t1
   Rhea 22410, 22409; KEGG R01658; MetaNetX MNXR97512

23. Geranyltranstransferase, EC 2.5.1.10
   Geranyl diphosphate + Isopentenyl diphosphate → Farnesyl diphosphate + Diphosphate  (cytosol)
   Genes: CRv4_Au5_s3_g11293_t1
   Rhea 19361, 19364; KEGG R02003; MetaNetX MNXR99634

24. Presqualene-diphosphate synthase, EC 2.5.1.103, 2.5.1.96, 2.5.1.21
   2 Farnesyl diphosphate → Diphosphate + Presqualene diphosphate  (cytosol)
   Genes: CRv4_Au5_s3_g10656_t1
   Rhea 22672, 22673; KEGG R00702; MetaNetX MNXR103264

25. Squalene synthase, EC 1.3.1.96, 2.5.1.21
   H+ + Nicotinamide adenine dinucleotide phosphate - reduced + Presqualene diphosphate → Nicotinamide adenine dinucleotide phosphate + Diphosphate + Squalene  (cytosol)
   Genes: CRv4_Au5_s3_g10656_t1
   Rhea 22234, 22232; KEGG R02872; MetaNetX MNXR104539

26. Squalene monooxygenase, EC 1.14.13.132, 1.14.99.7, 1.14.14.17
   H+ + Nicotinamide adenine dinucleotide phosphate - reduced + O2 + Squalene ⇌ S Squalene 2 3 epoxide + H2O + Nicotinamide adenine dinucleotide phosphate  (cytosol)
   Genes: CRv4_Au5_s15_g5960_t1
   KEGG R02874; MetaNetX MNXR104447

27. Cycloartenol synthase, EC 5.4.99.8
   S Squalene 2 3 epoxide ⇌ Cycloartenol  (cytosol)
   Genes: CRv4_Au5_s1_g1194_t1
   Rhea 21311, 21309; KEGG R03200; MetaNetX MNXR96454

28. Cycloartenol 24-C-methyltransferase, EC 2.1.1.41, 2.1.1.142
   S-Adenosyl-L-methionine + Cycloartenol ⇌ S-Adenosyl-L-homocysteine + H+ + 24-Methylenecycloartanol  (cytosol)
   Genes: CRv4_Au5_s12_g3146_t1
   KEGG R07481; MetaNetX MNXR96958

29. Cycloeucalenol synthase
   2 H+ + 24-Methylenecycloartanol + Nicotinamide adenine dinucleotide phosphate - reduced + 2 O2 ⇌ Cycloeucalenol + Formate + 2 H2O + Nicotinamide adenine dinucleotide phosphate  (cytosol)
   MetaNetX MNXR96960

30. Cycloeucalenol cycloisomerase, EC 5.5.1.9
   Cycloeucalenol ⇌ Obtusifoliol  (cytosol)
   Genes: CRv4_Au5_s16_g6208_t1
   Rhea 22803, 22802; KEGG R03775; MetaNetX MNXR96959

31. Obtusifoliol,NADPH:oxygen oxidoreductase (14-methyl cleaving), EC 1.14.13.70
   2 H+ + 3 Nicotinamide adenine dinucleotide phosphate - reduced + 3 O2 + Obtusifoliol → Formate + 4 H2O + 4alpha-Methyl-5alpha-ergosta-8,14,24(28)-trien-3beta-ol + 3 Nicotinamide adenine dinucleotide phosphate  (cytosol)
   Genes: CRv4_Au5_s2_g8646_t1
   Rhea 14917, 14920; KEGG R05731; MetaNetX MNXR102134

32. 4alpha-methylzymosterol demethylase
   4 methylzymosterol + 2 H+ + Nicotinamide adenine dinucleotide phosphate - reduced + 2 O2 ⇌ Formate + 2 H2O + Nicotinamide adenine dinucleotide phosphate + Zymosterol  (cytosol)
   MetaNetX MNXR95039

33. Cytochrome P450 lanosterol 14 alpha demethylase  NADP
   2 H+ + Lanosterol + 3 Nicotinamide adenine dinucleotide phosphate - reduced + 3 O2 ⇌ 4 4 dimethylcholesta 8 14 24 trienol + Formate + 4 H2O + 3 Nicotinamide adenine dinucleotide phosphate  (cytosol)
   Genes: CRv4_Au5_s2_g8646_t1
   MetaNetX MNXR101115

34. C 14 sterol reductase
   4 4 dimethylcholesta 8 14 24 trienol + H+ + Nicotinamide adenine dinucleotide phosphate - reduced ⇌ 4 4 dimethylzymosterol + Nicotinamide adenine dinucleotide phosphate  (cytosol)
   Genes: CRv4_Au5_s2_g8341_t1
   MetaNetX MNXR96383

35. 4,4-dimethyl-5alpha-cholesta-8,24-dien-3beta-ol monooxygenase
   4 4 dimethylzymosterol + 2 H+ + 3 Nicotinamide adenine dinucleotide phosphate - reduced + 3 O2 ⇌ 4 Methylzymosterol intermediate 1 C29H46O3 + 4 H2O + 3 Nicotinamide adenine dinucleotide phosphate  (cytosol)
   Genes: CRv4_Au5_s2_g8869_t1
   MetaNetX MNXR94990

36. 4alpha-methylzymosterol-4-carboxylate 3-dehydrogenase (decarboxylating)
   4 Methylzymosterol intermediate 1 C29H46O3 + Nicotinamide adenine dinucleotide phosphate → 4 Methylzymosterol intermediate 2 + CO2 + Nicotinamide adenine dinucleotide phosphate - reduced  (cytosol)
   Genes: CRv4_Au5_s12_g3440_t1
   MetaNetX MNXR95038

37. 4alpha-methylzymosterol reductase
   4 Methylzymosterol intermediate 2 + 2 H2O + Nicotinamide adenine dinucleotide phosphate ⇌ 4 methylzymosterol + H+ + Nicotinamide adenine dinucleotide phosphate - reduced + O2  (cytosol)
   MetaNetX MNXR95040

38. Delta8,24-cholestadien-3beta-ol delta7-delta8-isomerase, EC 5.3.3.5
   Zymosterol → 5alpha-Cholesta-7,24-dien-3beta-ol  (cytosol)
   Genes: CRv4_Au5_s12_g4221_t1 or CRv4_Au5_s12_g4222_t1
   MetaNetX MNXR96689

39. 5alpha-cholesta-7,24-dien-3beta-ol D24-reductase, EC 1.3.1.72
   5alpha-Cholesta-7,24-dien-3beta-ol + H+ + Nicotinamide adenine dinucleotide phosphate - reduced → 5alpha-Cholest-7-en-3beta-ol + Nicotinamide adenine dinucleotide phosphate  (cytosol)
   MetaNetX MNXR96690

40. Lathosterol, NADPH:oxygen 5-oxidoreductase, EC 1.14.21.6
   H+ + 5alpha-Cholest-7-en-3beta-ol + Nicotinamide adenine dinucleotide phosphate - reduced + O2 → Cholesta-5,7-dien-3beta-ol + 2 H2O + Nicotinamide adenine dinucleotide phosphate  (cytosol)
   Genes: CRv4_Au5_s16_g6338_t1
   MetaNetX MNXR101245

41. Vitamin D3 synthesis (non-enzymatic, UV-light requiring)
   Cholesta-5,7-dien-3beta-ol + Photon (281 to 306 nm, UVB) → Calciol; (+)-Vitamin D3  (cytosol)
   MetaNetX MNXR105202

42. Calcidiol synthase
   Reduced ferredoxin + O2 + Calciol; (+)-Vitamin D3 ⇌ 25-Hydroxyvitamin D3 + Oxidized ferredoxin + H2O  (cytosol)
   Genes: CRv4_Au5_s1_g1092_t1 or CRv4_Au5_s12_g2838_t1 or CRv4_Au5_s6_g13230_t1
   MetaNetX MNXR96444

43. Calcidiol 1-monooxygenase, EC 1.14.13.13
   25-Hydroxyvitamin D3 + H+ + Nicotinamide adenine dinucleotide phosphate - reduced + O2 ⇌ Calcitriol + H2O + Nicotinamide adenine dinucleotide phosphate  (cytosol)
   Genes: CRv4_Au5_s16_g6244_t1
   MetaNetX MNXR96443

44. 7-dehydrodesmosterol desaturase
   5alpha-Cholesta-7,24-dien-3beta-ol + Flavin adenine dinucleotide oxidized ⇌ 7-Dehydrodesmosterol + Flavin adenine dinucleotide reduced  (cytosol)
   MetaNetX MNXR97221

45. 7-dehydroesmosterol reductase, EC 1.3.1.72
   7-Dehydrodesmosterol + H+ + Nicotinamide adenine dinucleotide phosphate - reduced → Cholesta-5,7-dien-3beta-ol + Nicotinamide adenine dinucleotide phosphate  (cytosol)
   MetaNetX MNXR97222

46. Desmosterol desaturase
   7-Dehydrodesmosterol + Flavin adenine dinucleotide reduced ⇌ Desmosterol; 3beta-cholesta-5,24-dien-3-ol + Flavin adenine dinucleotide oxidized  (cytosol)
   MetaNetX MNXR97800

47. Desmosterol reductase, EC 1.3.1.72
   Desmosterol; 3beta-cholesta-5,24-dien-3-ol + H+ + Nicotinamide adenine dinucleotide phosphate - reduced → Chsterol c + Nicotinamide adenine dinucleotide phosphate  (cytosol)
   MetaNetX MNXR97801

48. Zymosterol reductase, EC 1.3.1.72
   H+ + Nicotinamide adenine dinucleotide phosphate - reduced + Zymosterol → Nicotinamide adenine dinucleotide phosphate + 5alpha-cholest-8-en-3beta-ol  (cytosol)
   Rhea 36401, 36400; KEGG R07498; MetaNetX MNXR105284

49. 5alpha-cholest-7-en-3beta-ol delta7-delta8-isomerase, EC 5.3.3.5
   5alpha-cholest-8-en-3beta-ol → 5alpha-Cholest-7-en-3beta-ol  (cytosol)
   Genes: CRv4_Au5_s12_g4221_t1 or CRv4_Au5_s12_g4222_t1
   MetaNetX MNXR96687

50. 4alpha-methyl-5alpha-ergosta-8,14,24(28)-trien-3beta-ol reductase, EC 1.3.1.70
   H+ + 4alpha-Methyl-5alpha-ergosta-8,14,24(28)-trien-3beta-ol + Nicotinamide adenine dinucleotide phosphate - reduced ⇌ 4alpha-Methylfecosterol + Nicotinamide adenine dinucleotide phosphate  (cytosol)
   Genes: CRv4_Au5_s2_g8341_t1
   KEGG R07483; MetaNetX MNXR101468

51. Lanosterol synthase, EC 5.4.99.7
   S Squalene 2 3 epoxide ⇌ Lanosterol  (cytosol)
   Rhea 14621, 14623; KEGG R03199; MetaNetX MNXR101117

Subsystem: Biosynthesis of steroids